A drug

[Properties]
* Formula: C21H15ClF4N4O3. H2O
* Exact mass: 500.0874
* Mol weight: 500.83

[Efficacy]
* Antineoplastic, Receptor tyrosine kinase inhibitor

[Diseases]
* Colorectal cancer
* Gastrotintestinal stromal tumor
* Hepatocellular carcinoma

[Targets]
* VEGFR1 (FLT1)
* VEGFR2 (KDR)
* VEGFR3 (FLT4)
* TEK (TIE2, CD202)
* PDGFRB
* FGFR1 (CD331)
* KIT (CD117)
* RET
* RAF1
* BRAF

[Pathways of the targets]
* MAPK signaling pathway (hsa04010)
* VEGF signaling pathway (hsa04370)
* Pathways in cancer (hsa05200)
* Colorectal cancer (hsa05210)
* Hepatocellular carcinoma (hsa05225)

[Metabolism]
* Enzyme: CYP3A4, UGT1A9
* Transporter: ABCB1, ABCG2

[Class]
* Antineoplastic
* DG01918  Tyrosine kinase inhibitor
* DG01917  Receptor tyrosine kinase inhibitor
* Metabolizing enzyme substrate
* DG01633  CYP3A/CYP3A4 substrate
* DG02913  CYP3A4 substrate
* DG02924  UGT substrate
* DG03188  UGT1A9 substrate
* Transporter substrate
* DG01665  ABCB1 substrate
* DG01913  ABCG2 substrate

The drug described above: Regorafenib hydrate (JAN)
KEGG drug D10137
Also called: Stivarga (TN)

[Classification]
* Anatomical Therapeutic Chemical (ATC) classification > L ANTINEOPLASTIC AND IMMUNOMODULATING AGENTS > L01 ANTINEOPLASTIC AGENTS > L01E PROTEIN KINASE INHIBITORS > L01EX Other protein kinase inhibitors > L01EX05 Regorafenib
* USP drug classification > Antineoplastics > Molecular Target Inhibitors > Multitargeted Kinase Inhibitors > Regorafenib
* Therapeutic category of drugs in Japan > 4  Agents affecting cellular function > 42  Antineoplastics > 429  Miscellaneous > 4291  Other Antitumors
* Drug groups > Antineoplastic > DG01918  Tyrosine kinase inhibitor > DG01917  Receptor tyrosine kinase inhibitor > DG00720  Regorafenib
* Drug groups > Metabolizing enzyme substrate > DG01633  CYP3A/CYP3A4 substrate > DG02913  CYP3A4 substrate > DG00720  Regorafenib
* Drug groups > Metabolizing enzyme substrate > DG02924  UGT substrate > DG03188  UGT1A9 substrate > DG00720  Regorafenib
* Drug groups > Transporter substrate > DG01665  ABCB1 substrate > DG00720  Regorafenib
* Drug groups > Transporter substrate > DG01913  ABCG2 substrate > DG00720  Regorafenib
* Target-based classification of drugs > Protein kinases > Serine/threonine kinases > TKL group > BRAF
* Target-based classification of drugs > Protein kinases > Serine/threonine kinases > TKL group > RAF1
* Target-based classification of drugs > Protein kinases > Receptor tyrosine kinases (RTK) > PDGFR family > PDGFRB
* Target-based classification of drugs > Protein kinases > Receptor tyrosine kinases (RTK) > PDGFR family > KIT (CD117)
* Target-based classification of drugs > Protein kinases > Receptor tyrosine kinases (RTK) > FGFR family > FGFR1 (CD331)
* Target-based classification of drugs > Protein kinases > Receptor tyrosine kinases (RTK) > VEGFR family > VEGFR1 (FLT1)
* Target-based classification of drugs > Protein kinases > Receptor tyrosine kinases (RTK) > VEGFR family > VEGFR2 (KDR)
* Target-based classification of drugs > Protein kinases > Receptor tyrosine kinases (RTK) > VEGFR family > VEGFR3 (FLT4)
* Target-based classification of drugs > Protein kinases > Receptor tyrosine kinases (RTK) > TIE family > TEK (TIE2, CD202)
* Target-based classification of drugs > Protein kinases > Receptor tyrosine kinases (RTK) > RET family > RET
* New drug approvals in the USA [br08319.html] > New molecular entities and new therapeutic biological products
* New drug approvals in Europe [br08329.html] > European public assessment reports (EPAR) authorised medicine
* New drug approvals in Japan [br08318.html] > Drugs with new active ingredients
* New drug approvals in the USA, Europe and Japan [br08328.html] > Approval dates by FDA, EMA and PMDA
* Drug metabolizing enzymes and transporters [br08309.html] > Drug metabolizing enzymes
* Drug metabolizing enzymes and transporters [br08309.html] > Drug transporters

[Comment]
* Therapeutic category: 4291
* ATC code: L01EX05
* Chemical structure group: DG00720
* Product (DG00720): D10137<JP/US>

[Cross-references]
* PubChem: 135626855
* ChEBI: 68646
* LigandBox: D10137
